Resveratrol against Cardiac Fibrosis: Research Progress in Experimental Animal Models
Resveratrol against Cardiac Fibrosis: Research Progress in Experimental Animal Models. Dongmin Yu, et al. Molecules. 2021 Nov;26(22):6860. PMC8621031, F2

Proposed signaling pathway for the effect of resveratrol against myocardial fibrosis [,,]: isoproterenol (ISO), resveratrol (RES), transforming growth factor β (TGFβ), Sirtuins-1(SIRT-1), angiotensin II (Ang II), protein kinase B (AKT).

Automatic matches of the figure's words to Homo sapiens gene names (unchecked): SMAD2, SMAD3, SIRT1
